Catechol (cpd00077) in ModelSEED biochemistry

formula C6H6O2, charge 0, mass 110.0; SMILES Oc1ccccc1O; InChIKey YCIMNLLNPGFGHC-UHFFFAOYSA-N

Synonyms: 1,2-Benzenediol; 1,2-Dihydroxybenzene; 1,2-benzenediol; 1,2-dihydroxybenzene; 2-hydroxyphenol; Benzenediol; Brenzcatechin; C15571

KEGG C00090, C01785, C15571; MetaCyc CATECHOL; ChEBI 18135; BiGG catechol

Formed in:
- NAD + cis-Benzeneglycol => NADH + H+ + Catechol (rxn00583, EC 1.3.1.19)
- NAD + cis-1,2-dihydroxybenzoate => NADH + CO2 + Catechol (rxn00584, EC 1.3.1.25)
- NADP + trans-1,2-Dihydrobenzene-1,2-diol => NADPH + H+ + Catechol (rxn00585, EC 1.3.1.20)
- NADPH + O2 + H+ + Phenol => H2O + NADP + Catechol (rxn00586, EC 1.14.13.7)
- NADH + O2 + 2 H+ + SALC => H2O + NAD + CO2 + Catechol (rxn00589, EC 1.14.13.1)
- NADH + O2 + Benzoate => NAD + CO2 + Catechol (rxn00590, EC 1.14.12.10)
- NAD + 1,2-Dihydroxycyclohexa-3,5-diene-1-carboxylate => NADH + CO2 + Catechol (rxn00591, EC 1.3.1.25)
- H+ + 2,3-Dihydroxybenzoate => CO2 + Catechol (rxn00592, EC 4.1.1.46)
- H+ + Protocatechuate => CO2 + Catechol (rxn00593, EC 4.1.1.63)
- NADH + O2 + 3 H+ + Anthranilate => NAD + CO2 + NH3 + Catechol (rxn00594, EC 1.14.12.1)
- NADPH + O2 + 3 H+ + Anthranilate => NADP + CO2 + NH3 + Catechol (rxn00595, EC 1.14.12.1)
- NADPH + O2 + 4 H+ + 2-Nitrophenol => H2O + NADP + Nitrite + Catechol (rxn00597, EC 1.14.13.31)
- NADH + O2 + 2-Chlorobenzoate => NAD + CO2 + Catechol (rxn00761, EC 1.14.12.13)
- H2O + 2-Hydroxy-6-oxo-6-(2-hydroxyphenoxy)-hexa-2,4-dienoate => H+ + Catechol + 2-Hydroxymuconate (rxn03662, EC 3.7.1.-, 3.7.1.8)
- NADH + O2 + H+ + 2-Chlorobenzoate => NAD + CO2 + Catechol + Cl- (rxn05924, EC 1.14.12.13)
- O2 + 3 H+ + Aniline => NH3 + Catechol (rxn07514, EC 1.14.-.-)
- O2 + 2 H+ + Nitrobenzol => Nitrite + Catechol (rxn07520, EC 1.14.-.-)
- 3-Isochromanone => Catechol (rxn07610)
- 1-Fluorocyclohexadiene-cis,cis-1,2-diol <=> H+ + Catechol + F- (rxn07895)
- Catechol [inside] <=> Catechol [outside] (rxn12789)
- 2 NADPH + O2 + 3 H+ + 2-Nitrophenol => H2O + 2 NADP + Nitrite + Catechol (rxn14269, EC 1.14.13.31)
- O2 + 3 H+ + Anthranilate + NADH-P-OR-NOP <=> CO2 + NH3 + Catechol + NAD-P-OR-NOP (rxn17066, EC 1.14.12.1)
- NADH + O2 + H+ + BS => NAD + Catechol + Sulfite (rxn19243, EC 1.14.12.-)
- NADH + O2 + H+ + 2-Fluorobenzoate <=> NAD + CO2 + Catechol + F- (rxn20916, EC 1.14.12.13)
- NADH + O2 + H+ + 2-bromobenzoate => NAD + CO2 + Catechol + HBr (rxn20917, EC 1.14.12.13)
- NADH + O2 + H+ + 2-iodobenzoate => NAD + CO2 + Catechol + I- (rxn20918, EC 1.14.12.13)
- NADH + O2 + H+ + Diphenylamine => NAD + Catechol + Aniline (rxn21893)
- 3 H+ + 4-Aminocatechol <=> NH3 + Catechol (rxn21897)
- NADH + O2 + H+ + Phenol => H2O + NAD + Catechol (rxn39979, EC 1.14.13.M20)
- 1-aminocyclohexa-3,5-diene-1,2-diol => NH3 + Catechol (rxn46237)
- H2O + 2-Hydroxy-6-oxo-6-(2-hydroxyphenoxy)-hexa-2,4-dienoate => H+ + Catechol + (2Z,4E)-2-hydroxyhexa-2,4-dienedioate (rxn46353)
- NADH + O2 + H+ + Nitrobenzol => NAD + Nitrite + Catechol (rxn47840)
- NADH + O2 + H+ + 2-Halobenzoate <=> NAD + CO2 + Catechol + Halide (rxn48033)
- O2 + Phenol + FADH2 => H2O + FAD + Catechol (rxn48197, EC 1.14.14.20)
- NADH + O2 + H+ + 2-Halobenzoate <=> NAD + CO2 + Catechol + Sulfur-Acceptors (rxn53555)
- O2 + Guaiacol + reduced [NADH--hemoprotein reductase] <=> H2O + Formaldehyde + H+ + Catechol + oxidized [NADH--hemoprotein reductase] (rxn54286)
- O2 + guaethol + reduced [NADH--hemoprotein reductase] <=> H2O + H+ + Acetaldehyde + Catechol + oxidized [NADH--hemoprotein reductase] (rxn54289)
- NADP + benzene cis-dihydrodiol => NADPH + H+ + Catechol (rxn55816)
- H+ + Guaiacol + a [Co(I) methoxylated-aromatic-compound-specific corrinoid protein] <=> Catechol + a [methyl-Co(III) methoxylated-aromatic-compound-specific corrinoid protein] (rxn58110)
- NADH + O2 + 2 H+ + Aniline => NAD + NH3 + Catechol (rxn58158)
- O2 + 3-OH-2-oxindole-3-acetate + NADH-P-OR-NOP <=> Catechol + NAD-P-OR-NOP (rxn59467)
Consumed in:
- O2 + 2 Catechol => 2 H2O + 2 1,2-Benzoquinone (rxn00043, EC 1.10.3.1, 1.14.18.1)
- 3 O2 + 4 Catechol => 6 H2O + 2 Dibenzo[1,4]dioxin-2,3-dione (rxn00057, EC 1.1.3.14, 1.10.3.1)
- O2 + Catechol => H+ + 2-Hydroxymuconic semialdehyde (rxn00587, EC 1.13.11.2)
- O2 + Catechol => 2 H+ + cis,cis-Muconate (rxn00588, EC 1.13.11.1)
- S-Adenosyl-L-methionine + Catechol <=> S-Adenosyl-homocysteine + H+ + Guaiacol (rxn00596, EC 2.1.1.6)
- Catechol => 2-Fluorocyclohexadiene-cis,cis-1,2-diol-1-carboxylate (rxn07910, EC 1.3.1.-)
- O2 + 4 Catechol <=> 4 Semidione (rxn30723)
- 7 Catechol => 6 H+ + 6 2-Fluorocyclohexadiene-cis,cis-1,2-diol-1-carboxylate (rxn31543)
- O2 + 4 Catechol => 2 H2O + 4 o-Benzosemiquinone (rxn36753, EC 1.10.3.2)
- O2 + 4 Catechol + Quinol => 2 H2O + H+ + 5 p-Benzosemiquinone (rxn39004, EC 1.10.3.2)
- O2 + 4 Catechol <=> 2 H2O + 4 Semidione (rxn39258)
- NADH + O2 + H+ + Catechol => H2O + NAD + Pyrogallol (rxn60598)